Curated chemical-gene interactions, Comparative Toxicogenomics Database
Organism: Homo sapiens

The compound results in decreased expression of mRNA:
- DHFR, TYMS (PMID 21814787)

The compound analog results in decreased expression of protein:
- DHFR (PMID 21814787)

The compound results in decreased expression of protein:
- DHFR (PMID 21814787)

The compound results in increased expression of mRNA:
- SAT1 (PMID 21814787)

Interactions in context:
- [N(1), N(12)-diethylspermine co-treated with the compound] results in increased activity of SAT1 protein (PMID 21814787)
- the compound promotes the reaction [N(1), N(12)-diethylspermine results in increased expression of SAT1 protein] (PMID 21814787)
- the compound analog results in decreased expression of and results in decreased activity of TYMS protein (PMID 21814787)

Compound: stallimycin (MeSH C030000)
